MNXR196575: 4-carboxy-2-hydroxy-6-methoxy-6-oxohexa-2,4-dienoate acylhydrolase

Reaction: 4-Carboxy-2-hydroxyhexa-2,4-dienedioate (MNXM1365052) + H(+) (MNXM1) + methanol (MNXM729799) = 4-Carboxy-2-hydroxy-6-methoxy-6-oxohexa-2,4-dienoate (MNXM1371959) + H2O (WATER)
Mass and charge balanced.
Compounds:
- 4-Carboxy-2-hydroxyhexa-2,4-dienedioate (MNXM1365052; seedM:cpd02717), C7H3O7, charge -3, SMILES O=C([O-])/C=C(/CC(=O)C(=O)[O-])C(=O)[O-]
- H(+) (MNXM1; mnx:PROTON), H, charge 1, SMILES [H+]
- methanol (MNXM729799; chebi:17790), CH4O, charge 0, SMILES [H]OC([H])([H])[H]
- 4-Carboxy-2-hydroxy-6-methoxy-6-oxohexa-2,4-dienoate (MNXM1371959; seedM:cpd19610), C8H6O7, charge -2, SMILES COC(=O)CC(=CC(=O)C(=O)[O-])C(=O)[O-]
- H2O (WATER; mnx:WATER), H2O, charge 0, SMILES [H]O[H]

The same reaction in each source database:
- ModelSEED rxn16133 (4-carboxy-2-hydroxy-6-methoxy-6-oxohexa-2,4-dienoate acylhydrolase; R09273): H2O + 4-Carboxy-2-hydroxy-6-methoxy-6-oxohexa-2,4-dienoate = H+ + Methanol + 4-Carboxy-2-hydroxyhexa-2,4-dienedioate
- ModelSEED rxn21198 (RXN-10893.c): H2O + 4-Carboxy-2-hydroxy-6-methoxy-6-oxohexa-2,4-dienoate = H+ + Methanol + CPD-185
